menaquinol-10 biosynthesis

Organisms with evidence: not recorded in this copy
Source: MetaCyc

Identifier: PWY-5890
Synonyms: vitamin K2 biosynthesis; menaquinone-10 biosynthesis
Pathway class: Menaquinol Biosynthesis
Part of: superpathway of menaquinol-10 biosynthesis
Linked pathways: all-trans-decaprenyl diphosphate -> all-trans-decaprenyl diphosphate biosynthesis
Expected taxonomic range: Actinobacteria; Bacteroidetes

Reactions in order:
1. all-trans-decaprenyl diphosphate + 1,4-dihydroxy-2-naphthoate + H+ => demethylmenaquinol-10 + diphosphate + CO2 (EC 2.5.1.74; RXN-9358)
   no enzyme is linked to this step in the database
2. S-adenosyl-L-methionine + demethylmenaquinol-10 => H+ + menaquinol-10 + S-adenosyl-L-homocysteine (EC 2.1.1.163; RXN-9361)
   no enzyme is linked to this step in the database
